Possible Homo sapiens genes, matched automatically to the figure's text: CR1, CXCL1, CD47, SIRPA, LAP, RAC1, DOCK1, TAM, MERTK, AXL, TYRO3

Caption: A Apoptotic cells release “find-me” signals to attract phagocytes. B “Eat-me” signals, such as PtdSer, are externalized on the plasma membrane and recognized directly or indirectly by efferocytic receptors expressed on phagocytes. The interaction of ACs through those receptors leads to a signaling pathway that culminates in actin filament polymerization, mediating AC internalization. C Phagosome maturation and subsequent fusion with the lysosome promote the degradation of the apoptotic body. The efferocytosis of non-infected ACs leads to the production of anti-inflammatory mediators and the differentiation of regulatory T cells. Created with BioRender.com
Paper: Modulation of immune cells and metabolic reprogramming in efferocytosis. Karen Cristina Oliveira, et al. Cell Death Dis. 2026 Dec;17(1). PMC12988870, F1
Pathway figure: Stages of the efferocytic process
